Ortholog: (-)-spiroviolene synthase
KEGG ortholog K28676
EC: 4.2.3.158
